CD68: pathway-derived functional interactions
Reactome functional interaction network. Organism: Homo sapiens.

CD68 is acted on by [expression control] ESR2, SPI1.